Macroh2a2 (MGI:MGI:3037658)
GO-CAM causal activity model. Organism: Mus musculus.

Annotated activities:
- Macroh2a2 acts causally upstream of or within dosage compensation by inactivation of X chromosome [PMID 11331621]
- Macroh2a2 acts causally upstream of or within negative regulation of transcription by RNA polymerase II [PMID 25312643]
Other statements:
- Macroh2a2 (located in Barr body) [PMID 11331621]